ULBP2-KLRK1-HCST complex
Homo sapiens, CORUM

The ULBPs and the MICs share the property of binding to the NKG2D/DAP10 receptor and provide a positive signal for NK cell activation and cytotoxicity that can override the negative signal mediated by MHC class I/KIR engagement.

Functions: immune response
Purification: affinity chromatography technology
Reference: PMID 11239445

Subunits (3):
- HCST (hematopoietic cell signal transducer): Hematopoietic cell signal transducer
- KLRK1 (killer cell lectin like receptor K1): NKG2-D type II integral membrane protein
- ULBP2 (UL16 binding protein 2): UL16-binding protein 2
